Pathway: L-arabinose degradation via L-ribulose
Organism: Yersinia pestis

Class: Carbohydrate degradation

Sub-pathway: D-xylulose 5-phosphate from L-arabinose (bacterial route)
Step 1 of 3: L-arabinose isomerase, gene araA (YPO2253), UniProt P58540, EC 5.3.1.4
  beta-L-arabinopyranose = L-ribulose [RHEA:14821]
  Cofactors: Mn(2+)
  Function: Catalyzes the conversion of L-arabinose to L-ribulose.
  Evidence for the pathway: by sequence model
Step 2 of 3: Ribulokinase, gene araB (YPO2254), UniProt P58543, EC 2.7.1.16
  D-ribulose + ATP = D-ribulose 5-phosphate + ADP + H(+) [RHEA:17601]
  L-ribulose + ATP = L-ribulose 5-phosphate + ADP + H(+) [RHEA:22072]
  Evidence for the pathway: by sequence model
